MNXR166059: alpha-1,6-mannosyl-glycoprotein 4-beta-N-acetylglucosaminyltransferase

Reaction: N(4)-{beta-D-GlcNAc-(1->2)-[beta-D-GlcNAc-(1->4)]-alpha-D-Man-(1->3)-[beta-D-GlcNAc-(1->2)-[beta-D-GlcNAc-(1->6)]-alpha-D-Man-(1->6)]-beta-D-Man-(1->4)-beta-D-GlcNAc-(1->4)-beta-D-GlcNAc}-L-asparaginyl-[protein] (MNXM1090873) + UDP-N-acetyl-alpha-D-glucosamine (MNXM1104529) = N(4)-{beta-D-GlcNAc-(1->2)-[beta-D-GlcNAc-(1->4)]-alpha-D-Man-(1->3)-[beta-D-GlcNAc-(1->2)-[beta-D-GlcNAc-(1->4)]-[beta-D-GlcNAc-(1->6)]-alpha-D-Man-(1->6)]-beta-D-Man-(1->4)-beta-D-GlcNAc-(1->4)-beta-D-GlcNAc}-L-asparaginyl-[protein] (MNXM1090878) + UDP (MNXM1102128)
Not balanced or not checked.
Compounds:
- N(4)-{beta-D-GlcNAc-(1->2)-[beta-D-GlcNAc-(1->4)]-alpha-D-Man-(1->3)-[beta-D-GlcNAc-(1->2)-[beta-D-GlcNAc-(1->6)]-alpha-D-Man-(1->6)]-beta-D-Man-(1->4)-beta-D-GlcNAc-(1->4)-beta-D-GlcNAc}-L-asparaginyl-[protein] (MNXM1090873; rheaG:14377)
- UDP-N-acetyl-alpha-D-glucosamine (MNXM1104529; chebi:57705), C17H25N3O17P2, charge -2, SMILES CC(=O)N[C@H]1[C@@H](OP(=O)([O-])OP(=O)([O-])OC[C@H]2O[C@@H](N3C=CC(=O)NC3=O)[C@H](O)[C@@H]2O)O[C@H](CO)[C@@H](O)[C@@H]1O
- N(4)-{beta-D-GlcNAc-(1->2)-[beta-D-GlcNAc-(1->4)]-alpha-D-Man-(1->3)-[beta-D-GlcNAc-(1->2)-[beta-D-GlcNAc-(1->4)]-[beta-D-GlcNAc-(1->6)]-alpha-D-Man-(1->6)]-beta-D-Man-(1->4)-beta-D-GlcNAc-(1->4)-beta-D-GlcNAc}-L-asparaginyl-[protein] (MNXM1090878; rheaG:14384)
- UDP (MNXM1102128; chebi:58223), C9H11N2O12P2, charge -3, SMILES O=C1C=CN([C@@H]2O[C@H](COP(=O)([O-])OP(=O)([O-])[O-])[C@@H](O)[C@H]2O)C(=O)N1
EC numbers: 2.4.1.201 (alpha-1,6-mannosyl-glycoprotein 4-beta-N-acetylglucosaminyltransferase)

The same reaction in each source database:
- Rhea 19945: N(4)-{beta-D-GlcNAc-(1->2)-[beta-D-GlcNAc-(1->4)]-alpha-D-Man-(1->3)-[beta-D-GlcNAc-(1->2)-[beta-D-GlcNAc-(1->6)]-alpha-D-Man-(1->6)]-beta-D-Man-(1->4)-beta-D-GlcNAc-(1->4)-beta-D-GlcNAc}-L-asparaginyl-[protein] + UDP-N-acetyl-alpha-D-glucosamine = N(4)-{beta-D-GlcNAc-(1->2)-[beta-D-GlcNAc-(1->4)]-alpha-D-Man-(1->3)-[beta-D-GlcNAc-(1->2)-[beta-D-GlcNAc-(1->4)]-[beta-D-GlcNAc-(1->6)]-alpha-D-Man-(1->6)]-beta-D-Man-(1->4)-beta-D-GlcNAc-(1->4)-beta-D-GlcNAc}-L-asparaginyl-[protein] + UDP + H(+)
